microRNA: hsa-miR-6833-5p
Species: Mus musculus
Database: miRTarBase
Content: experimentally tested microRNA to target interactions; genes are those of the organism named

Weak evidence from HITS-CLIP聽, PMID 24038734 (1):
Tnfrsf10b
